Carbon fixation pathways in prokaryotes in Crypthecodinium cohnii
Subsystem of Berzins2022 - Crypthecodinium cohnii medium scale model (BioModels MODEL2112300001), a genome-scale metabolic model of Crypthecodinium cohnii. It holds 15 reactions.

- ATP + Pyruvate + HCO3- => ADP + Oxaloacetate + Orthophosphate in the mitochondrion. Pyruvate carboxylase (EC 6.4.1.1), no gene assigned. Rhea 20847; KEGG R00344. Included by getKEGGModelForOrganism (using HMMs)
- (S)-Malate + NAD+ <=> H+ + NADH + Oxaloacetate in the mitochondrion. Malate dehydrogenase  mitochondrial (EC 1.1.1.37, 1.1.1.299), no gene assigned. Rhea 21435; KEGG R00342. Included by getKEGGModelForOrganism (using HMMs)
- Isocitrate <=> cis-Aconitate + H2O in the mitochondrion. Aconitase (half-reaction B, Isocitrate hydro-lyase) (EC 4.2.1.3), no gene assigned. Rhea 22147; KEGG R01900. Included by getKEGGModelForOrganism (using HMMs)
- Citrate <=> cis-Aconitate + H2O in the mitochondrion. Aconitase (half-reaction A, Citrate hydro-lyase) (EC 4.2.1.3), no gene assigned. Rhea 10231; KEGG R01325. Included by getKEGGModelForOrganism (using HMMs)
- Isocitrate + NADP+ <=> 2-Oxoglutarate + CO2 + H+ + NADPH in the mitochondrion. Isocitrate dehydrogenase  NADP (EC 1.1.1.42), no gene assigned. Rhea 19632; KEGG R00267. Included by getKEGGModelForOrganism (using HMMs)
- Quinone [cytoplasm] + Succinate [mitochondrion] <=> Hydroquinone (C15603) [cytoplasm] + Fumarate [mitochondrion]. succinate:quinone oxidoreductase[m] (EC 1.3.5.1, 1.3.5.4), no gene assigned. Rhea 40526; KEGG R02164. Included by getKEGGModelForOrganism (using HMMs)
- (S)-Malate <=> Fumarate + H2O in the mitochondrion. Fumarase  mitochondrial (EC 4.2.1.2), no gene assigned. Rhea 12463; KEGG R01082. Included by getKEGGModelForOrganism (using HMMs)
- NAD+ + (S)-Malate <=> NADH + Oxaloacetate + H+ in the cytoplasm. Malate dehydrogenase (EC 1.1.1.37, 1.1.1.299), no gene assigned. Rhea 21435; KEGG R00342. Included by getKEGGModelForOrganism (using HMMs)
- ATP + CoA + Citrate <=> ADP + Orthophosphate + Acetyl-CoA + Oxaloacetate in the cytoplasm. ATP-Citrate lyase (EC 2.3.3.8), no gene assigned. Rhea 21163; KEGG R00352. Included by getKEGGModelForOrganism (using HMMs)
- ATP + Acetyl-CoA + HCO3- <=> ADP + Orthophosphate + Malonyl-CoA in the cytoplasm. Acetyl-CoA carboxylase (EC 6.4.1.2), no gene assigned. Rhea 11311; KEGG R00742. Included by getKEGGModelForOrganism (using HMMs)
- Orthophosphate + Oxaloacetate <=> H2O + CO2 + Phosphoenolpyruvate in the cytoplasm. Phosphoenolpyruvate carboxylase (EC 4.1.1.31), no gene assigned. Rhea 23075; KEGG R00345. Included by getKEGGModelForOrganism (using HMMs)
- ATP + Orthophosphate + Pyruvate <=> Diphosphate + AMP + Phosphoenolpyruvate in the cytoplasm. Pyruvate,phosphate dikinase. (EC 2.7.9.1), no gene assigned. Rhea 10759; KEGG R00206. Included by getKEGGModelForOrganism (using HMMs)
- Acetate + ATP + CoA => Acetyl-CoA + AMP + Diphosphate in the mitochondrion. Acetyl CoA synthetase (EC 6.2.1.1), no gene assigned. Rhea 23179; KEGG R00235. Included by getKEGGModelForOrganism (using HMMs)
- ATP + CoA + Acetate => Diphosphate + AMP + Acetyl-CoA in the cytoplasm. Acetyl-CoA synthetase (EC 6.2.1.1), no gene assigned. Rhea 23179; KEGG R00235. Included by getKEGGModelForOrganism (using HMMs)
- H2O + 5,10-Methenyltetrahydrofolate <=> H+ + 10-Formyltetrahydrofolate in the cytoplasm. Methenyltetrahydrofolate cyclohydrolase (EC 3.5.4.9), no gene assigned. Rhea 23703; KEGG R01655. Included by getKEGGModelForOrganism (using HMMs)